Reprogramming glucose metabolism in cancer: can it be exploited for cancer therapy?
Reprogramming glucose metabolism in cancer: can it be exploited for cancer therapy?. Nissim Hay. Nat Rev Cancer. ;16(10):635-649. PMC5516800, F7

During migration to the lumen, tumour cells suppress glucose uptake. Consequently NADPH and ATP levels decline. The decline in NADPH level increases the intracellular level of reactive oxygen species (ROS), which can cause cell death. The decline in ATP level induces the activation of AMP-activated protein kinase (AMPK), which in turn inhibits fatty acid synthesis (FAS) and induces fatty acid oxidation (FAO). The inhibition of FAS reduces NADPH consumption, and the induction of FAO could generate malate independently of pyruvate. The conversion of malate into pyruvate regenerates NADPH. Therefore NADPH homeostasis is maintained to reduce the elevated ROS. A similar scenario may occur in circulating metastatic cells. ANT, adenine nucleotide translocator; CPT1, carnitine O-palmitoyltransferase; G6P, glucose-6-phosphate; OXPHO, oxidative phosphorylation; PPP, pentose phosphate pathway; TCA, tricarboxylic acid; VDAC, voltage-dependent anion channel.
